# Globoside
KEGG glycan G00094
Also called: Gb4Cer; P antigen; (Gal)2 (GalNAc)1 (Glc)1 (Cer)1

Properties:
* Mass: 689.6 (Cer)
* Composition: (Gal)2 (GalNAc)1 (Glc)1 (Cer)1

Pathways:
* Glycosphingolipid biosynthesis - globo and isoglobo series (map00603)
* Metabolic pathways (map01100)

Modules:
* Glycosphingolipid biosynthesis, globo-series, LacCer => Gb4Cer (M00068)

Orthologs:
* galactosylgalactosylglucosylceramide beta-D-acetylgalactosaminyltransferase [EC:2.4.1.79] (K00719)
* globoside alpha-N-acetylgalactosaminyltransferase [EC:2.4.1.88] (K00722)
* alpha-N-acetylgalactosaminidase [EC:3.2.1.49] (K01204)
* beta-N-acetylhexosaminidase [EC:3.2.1.52] (K01207)

Classification:
* Lipids > SP  Sphingolipids > SP05 Neutral glycosphingolipids > SP0502 Galalpha1-4Galbeta1-4Glc- (Globo series)

Comment:
* Same as: C03272

Cross-references:
* CCSD
* 517 2529 3696 5731 6255 7338 7399 8264 9132 10254 11329 11370 11802 12104 14428 14477 14873 15726 15899 15926 16278 16327 16356 16869 16882 17028 17110 17702 17782 18491 18544 18636 19024 19297 19342 19357 20922 21143 21351 21364 21368 21621 22113 22736 23005 23024 23418 23868 23871 23878 23901 23904 23943 24123 24254 24434 24646 24770 25041 25274 25303 25308 25314 25331 25397 25445 25522 25545 25553 25582 25757 25982 26268 26598 26606 26616 27274 27461 27543 27633 28503 29103 29265 29335 29402 29414 29573 29957 30301 30836 31691 32653 32731 32738 32887 33107 33186 33253 33716 33731 34170 35105 35362 35850 35923 35951 36464 36585 36862 36983 36984 36999 37050 37093 37212 37564 37840 38017 38060 38086 38092 38133 39523 40776 40813 41870 41903 41925 42051 42840 42936 43016 43022 43577 44061 44085 44613 44689 44993 45295 46052 47205 47425 47661 47760 47975 48197 48253 48502 49325 50142 50498
* GlyTouCan: G00061MO
* LIPIDMAPS: LMSP0502AB00
* JCGGDB: JCGG-STR026907
* LipidBank: GSG1154
* GlycoEpitope: EP0073
